Lrig1
Organism: Mus musculus
Protein name: Leucine-rich repeats and immunoglobulin-like domains protein 1

Receptors in cell-cell communication lists:
Egfr (Epidermal growth factor receptor): listed by CellTalkDB, ConnectomeDB2025, LIANA mouse consensus, OmniPath ligrecextra; inferred from the human pair; PMID 23581227, 24665737, 16847455, 15282549, 18542056, 15345710
Met (Hepatocyte growth factor receptor): listed by LIANA mouse consensus
Vsir (V-type immunoglobulin domain-containing suppressor of T-cell activation): listed by ConnectomeDB2025; PMID 38758807